Protein: CLDN1 (claudin 1)
Species: Gallus gallus
Database: PhosphoSitePlus regulatory sites
Protein type: Cytoskeletal; Membrane protein, integral; Membrane protein, multi-pass
UniProt: Q5ZMG2

Modified sites with a known effect (1):
- T206 phosphorylation: YPKNAPStGKDYV__ | function: activity, induced | note: critical for proper heart asymmetric positioning in the chicken embryo | PMID 16500087
